Drug: Methylprednisolone sodium succinate (JAN/USP)
KEGG drug D00751
Also called: A-methapred (TN); Solu-medrol (TN)

Properties
  Formula: C26H33O8. Na
  Exact mass: 496.2073
  Mol weight: 496.52

Efficacy
  Anti-inflammatory, Immunosuppressant, Glucocorticoid receptor agonist

Diseases
  Asthma
  Atopic dermatitis
  Contact dermatitis
  Allergic rhinitis
  Dermatitis herpetiformis
  Mycosis fungoides
  Pemphigus
  Erythema multiforme
  Stevens-Johnson syndrome
  Congenital adrenal hyperplasia
  Ulcerative colitis
  Acquired (autoimmune) hemolytic anemia
  Congenital (erythroid) hypoplastic anemia; Diamond-Blackfan anemia
  Idiopathic thrombocytopenic purpura
  Pure red cell aplasia
  Multiple sclerosis
  Ankylosing spondylitis
  Psoriatic arthritis
  Rheumatoid arthritis
  Juvenile idiopathic arthritis
  Dermatomyositis
  Temporal arteritis
  Polymyositis
  Systemic lupus erythematosus

Targets
  NR3C1 (GR)

Pathways of the targets
  Neuroactive ligand-receptor interaction (hsa04080)

Metabolism
  Enzyme: CYP3A4

Class
  Anti-inflammatory
  DG01955  Corticosteroid
  DG02068  Glucocorticoid
  Metabolizing enzyme substrate
  DG01633  CYP3A/CYP3A4 substrate
  DG02913  CYP3A4 substrate

Classification
  Anatomical Therapeutic Chemical (ATC) classification > D DERMATOLOGICALS > D07 CORTICOSTEROIDS, DERMATOLOGICAL PREPARATIONS > D07A CORTICOSTEROIDS, PLAIN > D07AA Corticosteroids, weak (group I) > D07AA01 Methylprednisolone
  Anatomical Therapeutic Chemical (ATC) classification > D DERMATOLOGICALS > D10 ANTI-ACNE PREPARATIONS > D10A ANTI-ACNE PREPARATIONS FOR TOPICAL USE > D10AA Corticosteroids, combinations for treatment of acne > D10AA02 Methylprednisolone
  Anatomical Therapeutic Chemical (ATC) classification > H SYSTEMIC HORMONAL PREPARATIONS, EXCL. SEX HORMONES AND INSULINS > H02 CORTICOSTEROIDS FOR SYSTEMIC USE > H02A CORTICOSTEROIDS FOR SYSTEMIC USE, PLAIN > H02AB Glucocorticoids > H02AB04 Methylprednisolone
  USP drug classification > Hormonal Agents, Stimulant/Replacement/Modifying (Adrenal) > Methylprednisolone
  USP drug classification > Inflammatory Bowel Disease Agents > Glucocorticoids > Methylprednisolone
  Therapeutic category of drugs in Japan > 2  Agents affecting individual organs > 24  Hormones > 245  Adrenal hormone preparations > 2456  Prednisolones
  Drug groups > Anti-inflammatory > DG01955  Corticosteroid > DG02068  Glucocorticoid > DG00410  Methylprednisolone
  Drug groups > Metabolizing enzyme substrate > DG01633  CYP3A/CYP3A4 substrate > DG02913  CYP3A4 substrate > DG00410  Methylprednisolone
  Target-based classification of drugs > Nuclear receptors > Estrogen like receptors > 3-Ketosteroid receptor > NR3C1 (GR)
  Drug metabolizing enzymes and transporters [br08309.html] > Drug metabolizing enzymes

Comment
  Therapeutic category: 2456
  ATC code: D07AA01 D10AA02 H02AB04
  Chemical structure group: DG00410
  Product (DG00410): D00407<JP/US> D00751<JP/US> D00979<JP/US>

Cross-references
  CAS: 2375-03-3
  PubChem: 7847816
  ChEBI: 6890
  LigandBox: D00751
  J-GLOBAL: J7.880H
